glrx5 (ZFIN:ZDB-GENE-040426-1957)
Organism: Danio rerio
Type: Gene Ontology causal activity model

Annotated activities:
- glrx5 acts causally upstream of or within hemopoiesis [mutant phenotype: PMID 16110529]
- glrx5 acts causally upstream of or within iron-sulfur cluster assembly [mutant phenotype: PMID 16110529]
Other statements:
- glrx5 (located in cytoplasm) [direct assay: PMID 16110529]
- glrx5 (located in mitochondrion) [direct assay: PMID 16110529]